Pibrentasvir (JAN/USAN/INN)
KEGG drug D10816

## Properties
- Formula: C57H65F5N10O8
- Exact mass: 1112.4907
- Mol weight: 1113.18

## Efficacy
- Antiviral, NS5A inhibitor

## Targets
- HCV NS5A

## Pathways of the targets
- Viral genome structure (ko03230)
- Viral replication (ko03240)
- Hepatitis C (ko05160)

## Class
- Antiviral
- DG03198  Anti-HCV agent
- DG01999  HCV NS5A inhibitor

## Classification
- Drug groups > Antiviral > DG03198  Anti-HCV agent > DG01999  HCV NS5A inhibitor
- Antimicrobials > Antivirals > Genome replication inhibitor > HCV NS5A/NS5B inhibitor

## Comment
- Treatment of HCV infection
- Product (mixture): D11014<JP/US>

## Cross-references
- CAS: 1353900-92-1
- PubChem: 319902616
